Organism: Escherichia coli (strain K12)

Sub-pathway: 1,4-dihydroxy-2-naphthoate from chorismate
Step 1 of 7: Isochorismate synthase MenF, gene menF (b2265), UniProt P38051, EC 5.4.4.2
  chorismate = isochorismate [RHEA:18985] PMID:17240978, PMID:8764478, PMID:9150206, PMID:9795253
  Cofactors: Mg(2+)
  Function: Catalyzes the conversion of chorismate to isochorismate. Can also catalyze the reverse reaction, but with a lower efficiency.
  Evidence for the pathway: experimental (PMID:8549818, PMID:9795253)
Step 2 of 7: 2-succinyl-5-enolpyruvyl-6-hydroxy-3-cyclohexene-1-carboxylate synthase, gene menD (b2264), UniProt P17109, EC 2.2.1.9
  isochorismate + 2-oxoglutarate + H(+) = 5-enolpyruvoyl-6-hydroxy-2-succinyl-cyclohex-3-ene-1-carboxylate + CO2 [RHEA:25593] PMID:17760421
  Cofactors: Mg(2+), Mn(2+), thiamine diphosphate
  Evidence for the pathway: by sequence model
Step 3 of 7: 2-succinyl-6-hydroxy-2,4-cyclohexadiene-1-carboxylate synthase, gene menH (b2263), UniProt P37355, EC 4.2.99.20
  5-enolpyruvoyl-6-hydroxy-2-succinyl-cyclohex-3-ene-1-carboxylate = (1R,6R)-6-hydroxy-2-succinyl-cyclohexa-2,4-diene-1-carboxylate + pyruvate [RHEA:25597] PMID:18284213
  Evidence for the pathway: by sequence model
Step 4 of 7: o-succinylbenzoate synthase, gene menC (b2261), UniProt P29208, EC 4.2.1.113
  (1R,6R)-6-hydroxy-2-succinyl-cyclohexa-2,4-diene-1-carboxylate = 2-succinylbenzoate + H2O [RHEA:10196] PMID:10194342, PMID:8335646
  Cofactors: Mg(2+)
  Function: Converts 2-succinyl-6-hydroxy-2,4-cyclohexadiene-1-carboxylate (SHCHC) to 2-succinylbenzoate (OSB) (PubMed:10194342, PubMed:8335646). Does not show detectable N-acylamino acid racemase (NAAAR) activity with N-acetyl-S-methionine as substrate (PubMed:10194342).
  Evidence for the pathway: experimental (PMID:8335646)
Step 5 of 7: 2-succinylbenzoate--CoA ligase, gene menE (b2260), UniProt P37353, EC 6.2.1.26
  2-succinylbenzoate + ATP + CoA = 2-succinylbenzoyl-CoA + AMP + diphosphate [RHEA:17009] PMID:22109989, PMID:26394156
  Regulation: Inhibited by OSB-AMS (o-succinylbenzoate-adenosine monophosphate sulfamate) and its negatively charged keto acid derivatives, but the neutral derivatives showed lower inhibitory potential (PubMed:22109989, PubMed:26394156, PubMed:30912442). These inhibitors also exhibit potential antibacterial activity against E.coli, B.subtilis, M.tuberculosis, and S.aureus (PubMed:22109989, PubMed:26394156).
  Function: Converts 2-succinylbenzoate (OSB) to 2-succinylbenzoyl-CoA (OSB-CoA) (PubMed:22109989, PubMed:26394156, PubMed:30912442, PubMed:8626063). The reaction proceeds in two steps; in the first adenylation step, OSB reacts with Mg(2+)-ATP to form the tightly bound adenylate intermediate, OSB-AMP, which after the release of diphosphate reacts with coA in the second thioesterification step to form OSB-CoA and AMP (Probable).
  Evidence for the pathway: by sequence model
Step 6 of 7: 1,4-dihydroxy-2-naphthoyl-CoA synthase, gene menB (b2262), UniProt P0ABU0, EC 4.1.3.36
  2-succinylbenzoyl-CoA + H(+) = 1,4-dihydroxy-2-naphthoyl-CoA + H2O [RHEA:26562] PMID:20643650, PMID:21830810, PMID:22606952, PMID:23658663
  Cofactors: hydrogencarbonate
  Regulation: Inhibited by sulfite and nitrate.
  Evidence for the pathway: by sequence model
Step 7 of 7: 1,4-dihydroxy-2-naphthoyl-CoA hydrolase, gene menI (b1686), UniProt P77781, EC 3.1.2.28
  1,4-dihydroxy-2-naphthoyl-CoA + H2O = 1,4-dihydroxy-2-naphthoate + CoA + H(+) [RHEA:26309] PMID:23564174, PMID:24992697
  Function: Catalyzes the hydrolysis of 1,4-dihydroxy-2-naphthoyl-CoA (DHNA-CoA) to 1,4-dihydroxy-2-naphthoate (DHNA). Also shows significant activity toward a wide range of acyl-CoA thioesters, and minimal activity toward benzoyl-holoEntB.
  Evidence for the pathway: experimental (PMID:23564174, PMID:24992697)

Pathway: 1,4-dihydroxy-2-naphthoate biosynthesis (quinol/quinone metabolism) in Escherichia coli (strain K12).
